The de novo arginine biosynthetic pathway
Bioinformatic analysis of an unusual gene-enzyme relationship in the arginine biosynthetic pathway among marine gamma proteobacteria: implications concerning the formation of N-acetylated intermediates in prokaryotes. Ying Xu, et al. BMC Genomics. 2006;7:4-4. PMC1382215, F1

The de novo arginine biosynthetic pathway. Outline of the pathway; for each step (labeled by a number in a square) the following features are indicated: gene name, EC number, enzyme name and its abbreviation.
